Fatty acid biosynthesis (pentadecenoic acid; c15:1) in Acinetobacter baumannii ATCC 19606 = CIP 70.34 = JCM 6841
Subsystem of Curated model of A. baumannii ATCC 19606 (BioModels MODEL2406250008), a genome-scale metabolic model of Acinetobacter baumannii ATCC 19606 = CIP 70.34 = JCM 6841. It holds 1 reaction and 8 genes.

- Propanoyl-[acyl-carrier protein] + 6 Malonyl-[acyl-carrier protein] + 11 NADPH → 11 NADP+ + Pentadecenoyl-[acyl-carrier protein] + 6 CO2 + 6 Acyl-carrier protein in the cytoplasm. synthesis of pentadecenoyl-[acyl-carrier protein] (EC 1.1.1.100, 1.3.1.9, 2.3.1.41, 2.3.1.180, 4.2.1.-), encoded by PROKKA_03462 and PROKKA_00604 and (PROKKA_03267 or PROKKA_02588 or PROKKA_02772 or PROKKA_00377) and PROKKA_00091 and PROKKA_02657.